Possible Homo sapiens genes, matched automatically to the figure's text: MAPK13, MAPK8, MAPK3, FASTK, MAPK12, GPD1, MAPK11, MAPK1, MAPK9, MAPK10, MAPK14

Caption: Schematic representation of the Hog pathway models of Mettetal et al. [] and Zi et al. []. Pictures are redrawn from original figures of these papers. Top: (a) Diagrammatic representation of Mettetal's model. Au(t) represents the osmolarity applied at time t and the variables x and y can be identified with the intracellular glycerol concentration and the enrichment of Hog1 in the nucleus. The model contains a feedback depending on Hog1p (with strength β) and one, which is independent of Hog1p (strength α). The equations for this model read and . (b) The same model, interpreted in biological terms. The export of osmolytes is regulated by a mechanism, which does not depend on the MAPK pathway (e.g., closure of Fps1p) and by a mechanism depending on Hog1p activation. (c) Diagram of the model structure proposed by Zi et al. The model includes a simplified version of the MAPK pathway as well as two different feedbacks induced by activated Hog1p (a slow transcriptional and a fast nontranscriptional). Both of these feedbacks act by increasing the production of glycerol.
Paper: The Dynamical Systems Properties of the HOG Signaling Cascade. Agnès Miermont, et al. J Signal Transduct. 2011;2011:930940. PMC3100117, F5
Pathway figure: The Hog pathway models of Mettetal et al
